Caption: The Shh signaling pathway. In the absence of Sonic hedgehog (Shh), Patched 1 (Ptc1) represses the activation of Smoothened (Smo) and the downstream transduction cascade (Inactivation). Binding of Shh to the Ptc 1 activates Smo and this complex regulates Gli activity in nucleus.
Paper: Ischemic stroke and Neurogenesis in the Subventricular Zone. Rui Lan Zhang, et al. Neuropharmacology. ;55(3):345-352. PMC2562038, F3
Pathway figure: The Shh signaling pathway
